L-arginine biosynthesis in Ectopseudomonas mendocina (strain ymp) (Pseudomonas mendocina)

Class: Amino-acid biosynthesis

Sub-pathway: L-arginine from L-ornithine and carbamoyl phosphate
Step 2 of 3: Argininosuccinate synthase, gene argG (Pmen_1394), UniProt A4XS43, EC 6.3.4.5
  L-citrulline + L-aspartate + ATP = 2-(N(omega)-L-arginino)succinate + AMP + diphosphate + H(+) [RHEA:10932]
  Location: Cytoplasm
  Evidence for the pathway: by sequence model
Step 3 of 3: Argininosuccinate lyase, gene argH (Pmen_0277), UniProt A4XNY5, EC 4.3.2.1
  2-(N(omega)-L-arginino)succinate = fumarate + L-arginine [RHEA:24020]
  Location: Cytoplasm
  Evidence for the pathway: by sequence model

Sub-pathway: N(2)-acetyl-L-ornithine from L-glutamate
Step 1 of 4: Amino-acid acetyltransferase, gene argA (Pmen_0354), UniProt A4XP61, EC 2.3.1.1
  L-glutamate + acetyl-CoA = N-acetyl-L-glutamate + CoA + H(+) [RHEA:24292]
  Location: Cytoplasm
  Evidence for the pathway: by sequence model
Step 2 of 4: Acetylglutamate kinase, gene argB (Pmen_4380), UniProt A4Y0L1, EC 2.7.2.8
  N-acetyl-L-glutamate + ATP = N-acetyl-L-glutamyl 5-phosphate + ADP [RHEA:14629]
  Location: Cytoplasm
  Function: Catalyzes the ATP-dependent phosphorylation of N-acetyl-L-glutamate.
  Evidence for the pathway: by sequence model
Step 3 of 4: N-acetyl-gamma-glutamyl-phosphate reductase, gene argC (Pmen_3933), UniProt A4XZB4, EC 1.2.1.38
  N-acetyl-L-glutamate 5-semialdehyde + phosphate + NADP(+) = N-acetyl-L-glutamyl 5-phosphate + NADPH + H(+) [RHEA:21588]
  Location: Cytoplasm
  Evidence for the pathway: by sequence model
